palmitoleate biosynthesis II (plants and bacteria) (MetaCyc pathway; reactions matched in BKMS-react)

1. palmitoleoyl-[acyl-carrier protein] + H2O = palmitoleic acid + acyl-carrier protein
   enzyme: oleoyl-[acyl-carrier-protein] hydrolase (EC 3.1.2.14) [Homo sapiens FASN, OLAH; Mus musculus Fasn, Olah; Saccharomyces cerevisiae S288C FAS1; Escherichia coli K-12 tesA; Arabidopsis thaliana FATA, FATA2]
   note: natural substrates, generic, protein
   ids: KEGG R08162; MetaCyc RXN-9550; BRENDA BS364433
2. Hexadecanoyl-[acp] + 2 Reduced ferredoxin + Oxygen + 2 H+ <=> Hexadecenoyl-[acyl-carrier protein] + 2 Oxidized ferredoxin + 2 H2O
   enzyme: stearoyl-[acyl-carrier-protein] 9-desaturase (EC 1.14.19.2) [Arabidopsis thaliana S-ACP-DES1, S-ACP-DES2, S-ACP-DES3, S-ACP-DES4, S-ACP-DES5, S-ACP-DES6, FAB2]
   note: natural substrates, generic, protein
   ids: KEGG R08161; MetaCyc RXN-8389
Gene names in square brackets are Swiss-Prot proteins with that EC number.